C5-Branched Dibasic Acid Metabolism (SMP0012440, PW013303)

Organism: Arabidopsis thaliana
Category: Metabolite Pathway / Metabolic

Summary:
A dibasic acid is an acid that has two hydrogen cations to donate to a base in an acid-base reaction . C5-branched dibasic acid metabolism takes place in the chloroplast stroma. Pyruvate from glycolysis is converted into (S)-2-Acetolactate by acetolactate synthase. A yet non-elucidated enzyme converts pyruvate into (R)-citramalate. The next two reactions are catalyzed by the same enzyme. First, isopropylmalate isomerase converts (R)-citramalate into citraconic acid and then it converts citraconic acid into D-erythro-3-methylmalate. Last, the reaction that converts D-erythro-3-methylmalate into 2-ketobutyric acid is catalyzed by the enzyme 3-isopropylmalate dehydrogenase.

Reactions and transport:
1. 2 Pyruvic acid => (S)-2-Acetolactate + Carbon dioxide; catalyst: acetolactate synthase (AT2G31810, VAT1, CSR1); EC 2.2.1.6; in Chloroplast
2. (R)-Citramalate <=> Citraconic acid + Water; catalyst: isopropylmalate isomerase (IPMI2, IIL1); EC 4.2.1.33; in Chloroplast
3. Citraconic acid + Water <=> D-Erythro-3-Methylmalate; catalyst: isopropylmalate isomerase (IPMI2, IIL1); EC 4.2.1.35; in Chloroplast
4. D-Erythro-3-Methylmalate + NAD => 2-Ketobutyric acid + Hydrogen Ion + NADH + Carbon dioxide; catalyst: 3-isopropylmalate dehydrogenase; EC 3.6.1.-; in Chloroplast

Linked pathways:
Glycolysis via Pyruvic acid

Proteins:
3-isopropylmalate dehydratase small subunit 1 (IPMI2, Q9ZW84); acetolactate synthase small subunit 2 (AT2G31810, Q93YZ7); acetolactate synthase small subunit 1 (VAT1, Q9FFF4); Acetolactate synthase, chloroplastic (CSR1, P17597); 3-isopropylmalate dehydratase large subunit (IIL1, Q94AR8)

Metabolites:
(R)-Citramalate; (S)-2-Acetolactate; 2-Ketobutyric acid; Carbon dioxide; Citraconic acid; D-Erythro-3-Methylmalate; Hydrogen Ion; NAD; NADH; Pyruvic acid; Water

References:
PMID 16665813, PMID 20663849, PMID 2336405, PMID 11130713, PMID 9330910, PMID 27862469, PMID 19423640, PMID 11389597, PMID 10617197, PMID 19150812